positive regulation of defense response to virus enabled by bmp8a Drer
Organism: Danio rerio
Type: Gene Ontology causal activity model
Gene products: bmp8a

Activities:
1. activity of bmp8a [mutant phenotype: PMID 33750893]
   is causally upstream of or within positive regulation of defense response to virus by host [mutant phenotype: PMID 33750893]